Disease: Neurodevelopmental disorder with language impairment and behavioral abnormalities
KEGG disease H02887
Category: Congenital malformation

Neurodevelopmental disorder with language impairment and behavioral abnormalities (NEDLIB) is characterized by intellectual disability and neurodevelopmental abnormalities, including autism spectrum disorder, Rett syndrome-like features, and seizures or developmental epileptic encephalopathy. Mutations in AMPA receptor GluA2 subunit have been reported to cause this disorder.

[Genes]
- GRIA2 (glutamate ionotropic receptor AMPA type subunit 2)

[Pathways]
- Glutamatergic synapse (hsa04724)
- Neuroactive ligand signaling (hsa04082)

[Networks]
- Neuroactive ligand signaling (nt06544)

[Parent group]
- Neurodevelopmental disorder with glutamatergic synapse dysfunction

[Classification]
- Human diseases in ICD-11 classification > 20 Developmental anomalies > LD90  Conditions with disorders of intellectual development as a relevant clinical feature
- Pathway-based classification of diseases > Signal transduction > nt06544  Neuroactive ligand signaling

[Cross-references]
- ICD-11: LD90.Y
- OMIM: 618917

[References]
- Salpietro V et al. AMPA receptor GluA2 subunit defects are a cause of neurodevelopmental disorders. Nat Commun 10:3094 (2019) doi:10.1038/s41467-019-10910-w
